4-AcO-DET
Homo sapiens, Comparative Toxicogenomics Database, MeSH C000718573

4-AcO-DET results in decreased activity of protein:
- KCNH2 (PMID 31706004)
